MNXR177949: RXNQT-4142.c

Reaction: beta-L-galactose (MNXM7129) + phosphate (MNXM9) = beta-L-galactose 1-phosphate (MNXM739961) + H2O (WATER)
Mass and charge balanced.
EC numbers: 3.1.3.-

The same reaction in each source database:
- ModelSEED rxn27010 (RXNQT-4142.c): H2O + alpha-L-galactose-1-phosphate = Phosphate + beta-L-galactose
- ModelSEED rxn28901 (RXNQT-4142.d): H2O + alpha-L-galactose-1-phosphate = Phosphate + beta-L-galactose
